Curated chemical-gene interactions, Comparative Toxicogenomics Database
Organism: Gobiocypris rarus

Effects on cell and tissue processes:
- [bisphenol A affects lipid metabolic process] which results in decreased abundance of the compound, in Testis (PMID 37742580)

Compound: Sphingomyelins (MeSH D013109)
